Possible Homo sapiens genes, matched automatically to the figure's text: TAAR6, GIMAP4, TAAR5, DEFB134, DEFB128, KCNV2, DEFB129, KCNAB1, TAAR9, TAAR2, DEFB136, VNN2, VNN1, CACNA2D2, RXFP4, PNOC, ECM1, SERPINF2, GNAI1, SST, PPBP, PVALB, GYPA, F2, KRT73, GATA4, ACTA1, CYSLTR2, KRT71, LUM, GPT, TRHR, COL3A1, KRT6B, CEACAM3, SIRPA, CEACAM1, GABRB3, APOBEC4, POLR3G, ACOX2, PECR, POLR2F, URI1

Caption: Protein–protein interaction network of 901 genes with differential methylation in 18LOH group. STRING Database with input of the 901 genes predicted protein–protein interactions which are either direct (physical) or indirect (functional). Genes that met the highest confidence for interaction (> 0.9) are shown in the Fig. (51 genes). Lines connect genes that were predicted for interacting. Overlay of pathways that are overrepresented in the set of 901 genes, identified four pathways in this subset of 51 genes. Genes assigned to the pathway are indicated as follows: GPCR signaling (purple); Neuroactive ligand-receptor interaction (yellow); Beta-defensins (green) and Hemostasis (pink). For genes assigned to multiple pathways, the circle is multiple colors.
Paper: Differential methylation of G-protein coupled receptor signaling genes in gastrointestinal neuroendocrine tumors. Seyoun Byun, et al. Sci Rep. 2021;11:12303. PMC8192774, F3
Pathway figure: Differential methylation of G-protein coupled receptor signaling genes in gastrointestinal neuroendocrine tumors
